CLOCK (Homo sapiens): relations recorded in PhosphoSitePlus

CLOCK has its phosphorylation controlled by CDK5 [PMID 23312004, 24235147, 25159151, 25850435]; CSNK2A1 [PMID 36646788]; GSK3B [PMID 19946213, 23186163, 23312004, 24719451, 25159151, 25850435 and 1 more].